MNXR183723: C-19 steroid 1alpha-hydroxylase

Reaction: testosterone (MNXM1363892) + 2 H(+) (MNXM1) + 2 Reduced-ferredoxins (MNXM681091) + O2 (MNXM735438) = 1alpha-hydroxytestosterone (MNXM162794) + 2 Oxidized-ferredoxins (MNXM588581) + H2O (WATER)
Mass and charge balanced.
EC numbers: 1.14.15.19 (C-19 steroid 1alpha-hydroxylase)

The same reaction in each source database:
- ModelSEED rxn40882: O2 + 2 H+ + Testosterone + 2 Reduced-ferredoxins = H2O + 2 Oxidized-ferredoxins + 1alpha-hydroxytestosterone
